Protein: mam1
Species: Schizosaccharomyces pombe
Database: Gene Ontology annotations (PomBase)
Regulator gene: SPBC25B2.02c, M-factor transmembrane transporter Mam1

Targets (3):
- mfm2 (SPAC513.03), M-factor precursor Mfm2: target of ABC-type oligopeptide transporter activity, mutant phenotype, during or as part of peptide pheromone export by transmembrane transport, PMID 9236781
- mfm1 (SPAPB8E5.05), M-factor precursor Mfm1: target of ABC-type oligopeptide transporter activity, mutant phenotype, during or as part of peptide pheromone export by transmembrane transport, PMID 9236781
- mfm3 (SPBPJ4664.03), M-factor precursor Mfm3: target of ABC-type oligopeptide transporter activity, mutant phenotype, during or as part of peptide pheromone export by transmembrane transport, PMID 9236781
